Category: class o1 fish like odorant odorant odorant family 51
Organism: Homo sapiens
Source: GPCRdb, functional category of intercellular communication
Parent category: receptor

Members (24):
OR51A2, OR51A4, OR51A7, OR51B2, OR51B4, OR51B5, OR51B6, OR51D1, OR51E1, OR51E2, OR51F1, OR51F2, OR51G1, OR51G2, OR51H1, OR51I1, OR51I2, OR51J1, OR51L1, OR51M1, OR51Q1, OR51S1, OR51T1, OR51V1